A KEGG ortholog group

Pathways
- Motor proteins (map04814)

Functional classification
- KEGG Orthology (KO) > Brite Hierarchies > Protein families: signaling and cellular processes > Cilium and associated proteins
- Cilium and associated proteins > Primary cilia and associated proteins > Kinesin-2 and associated proteins

Name of this ortholog: kinesin-associated protein 3
KEGG ortholog K25388
Symbol: KIFAP3, KAP3

Genes in model organisms
- Homo sapiens (human): KIFAP3
- Mus musculus (house mouse): Kifap3
- Drosophila melanogaster (fruit fly): X:complement(11334187..>11340084) Kap3
- Caenorhabditis elegans (nematode): kap-1
- Rattus norvegicus (rat): Kifap3
- Danio rerio (zebrafish): kifap3a, kifap3b

Cross-references
- GO: 0120170

References
- Shimizu K et al. SMAP, an Smg GDS-associating protein having arm repeats and phosphorylated by Src tyrosine kinase. J Biol Chem 271:27013-7 (1996) PMID:8900189
